Pathway figure: Fermented Dairy Food Intake and Risk of Colorectal Cancer: A Systematic Review and Meta-Analysis
Paper: Fermented Dairy Food Intake and Risk of Colorectal Cancer: A Systematic Review and Meta-Analysis. Zhi Liang, et al. Front Oncol. 2022;12:812679. PMC9174999, F5
Possible Homo sapiens genes, matched automatically to the figure's text: MAPK8, MAPK9, MAPK10, IL37, IL23A, IL10, TLR1, TLR2, TLR3, TLR4, TLR5, TLR6, TLR7, TLR8, TLR9, TLR10, CYLD, TNMD, MFT2, IRAK1, CHUK, IKBKB, IKBKG, IKBKE, TBK1, NFKB1, IL6, TNF

Caption: The probiotics play essential roles in host metabolism, immune modulation, and colonization resistance to pathogens, suppressing the CRC progression. On the one hand, there were studies demonstrating that probiotics can prevent the attachment of pathogenic bacteria to gut epithelia. On the other hand, short-chain fatty acids (SCFAs), mainly acetate, butyrate, and propionate, are major metabolic products of probiotics, promoting probiotics growth and reproduction, protecting the intestinal barrier function. Probiotics may represses toxic bacterial metabolites by indirectly inhibiting the growth of pathogens. Toxic bacterial metabolites can induce DNA damage in epithelial cells; indirectly impaired barrier function was among the constellation of accepted pathologies in CRC and generated local or chronic inflammation by producing inflammatory cytokines (IL-6, TNF). In addition, pathogenic bacteria may also exert pro-inflammatory effects via microorganism-associated molecular patterns (MAMPs) by Toll-like receptors (TLRs), which lead to detection by dendritic cells (DC) as well as activation of Th-17 cells, and the latter will promote the expression of the pro-inflammatory mediator IL-23 and block the expression of the anti-inflammatory mediator IL-10. However, probiotics also bound the Toll-like receptor (TLR), which activated the TLR–NF-kB signal transduction pathway to inhibit the inflammatory effects.
